benazepril
Sus scrofa, Comparative Toxicogenomics Database, MeSH C044946

Benazepril results in increased activity of protein modified form:
- KNG1 (PMID 7890486)
